Curated chemical-gene interactions, Comparative Toxicogenomics Database
Organism: Mesocricetus auratus

The compound results in increased expression of mRNA:
- DGAT1, DGAT2 (PMID 15736121)
- CETP (PMID 11476189)
- LIPC (PMID 15504970)

The compound results in increased expression of protein:
- APOB, TNF (PMID 19342510)

Interactions in context:
- [the compound co-treated with Dietary Fats co-treated with Cholesterol, Dietary] results in increased expression of ABCA1 mRNA (PMID 19509184)
- [the compound co-treated with Dietary Fats co-treated with T0901317] results in increased expression of ABCA1 mRNA (PMID 19509184)
- [the compound co-treated with Dietary Fats co-treated with Cholesterol, Dietary] results in increased expression of ACADVL mRNA (PMID 19509184)
- [the compound co-treated with Dietary Fats co-treated with Cholesterol, Dietary] results in increased expression of APOA1 mRNA (PMID 19509184)
- 4(2'-aminoethyl)amino-1,8-dimethylimidazo(1,2-a)quinoxaline inhibits the reaction [the compound results in increased expression of APOB protein] (PMID 19342510)
- [the compound co-treated with Dietary Fats co-treated with Cholesterol, Dietary] results in decreased expression of APOC3 mRNA (PMID 19509184)
- [the compound co-treated with Dietary Fats co-treated with Cholesterol, Dietary] results in decreased expression of APOE mRNA (PMID 19509184)
- the compound results in increased expression of and results in increased activity of CETP protein (PMID 11476189)
- [the compound co-treated with Dietary Fats co-treated with Cholesterol, Dietary] results in increased expression of CPT1A mRNA (PMID 19509184)
- [the compound co-treated with Dietary Fats co-treated with T0901317] results in increased expression of FASN mRNA (PMID 19509184)
- [the compound co-treated with Dietary Fats co-treated with Cholesterol, Dietary] results in increased expression of G6PD mRNA (PMID 19509184)
- [the compound co-treated with Dietary Fats co-treated with Cholesterol, Dietary] results in decreased phosphorylation of INSR protein (PMID 19509184)
- [the compound co-treated with Dietary Fats co-treated with Cholesterol, Dietary] results in decreased expression of and results in decreased phosphorylation of IRS1 protein (PMID 19509184)
- [the compound co-treated with Dietary Fats co-treated with Cholesterol, Dietary] results in decreased expression of and results in decreased phosphorylation of IRS2 protein (PMID 19509184)
- [the compound co-treated with Dietary Fats co-treated with Cholesterol, Dietary] results in increased expression of LCAT mRNA (PMID 19509184)
- [the compound co-treated with Dietary Fats co-treated with Cholesterol, Dietary] results in decreased expression of LDLR mRNA (PMID 19509184)
- the compound results in increased expression of and results in increased activity of LIPC protein (PMID 15504970)
- Rosiglitazone inhibits the reaction [the compound results in increased expression of and results in increased activity of LIPC protein] (PMID 15504970)
- Rosiglitazone inhibits the reaction [the compound results in increased expression of LIPC mRNA] (PMID 15504970)
- [the compound co-treated with Dietary Fats co-treated with T0901317] results in increased expression of MLXIPL mRNA (PMID 19509184)
- [the compound co-treated with Dietary Fats co-treated with Cholesterol, Dietary] results in decreased expression of MTTP mRNA (PMID 19509184)
- [the compound co-treated with Dietary Fats co-treated with Cholesterol, Dietary] results in decreased expression of PPARA protein (PMID 19509184)
- [the compound co-treated with Dietary Fats co-treated with Cholesterol, Dietary] results in increased expression of PPARGC1A mRNA (PMID 19509184)
- [the compound co-treated with Dietary Fats co-treated with Cholesterol, Dietary] results in increased expression of PTPN1 protein (PMID 19509184)
- [the compound co-treated with Dietary Fats co-treated with Cholesterol, Dietary] results in increased expression of SCARB1 mRNA (PMID 19509184)
- [the compound co-treated with Dietary Fats co-treated with Cholesterol, Dietary] results in increased expression of SCD1 mRNA (PMID 19509184)
- [the compound co-treated with Dietary Fats co-treated with Cholesterol, Dietary] results in increased expression of SCD1 protein (PMID 19509184)
- [the compound co-treated with Dietary Fats co-treated with T0901317] results in increased expression of SCD1 mRNA (PMID 19509184)
- [the compound co-treated with Dietary Fats co-treated with Cholesterol, Dietary] results in increased expression of SREBF1 mRNA (PMID 19509184)
- [the compound co-treated with Dietary Fats co-treated with T0901317] results in increased expression of SREBF1 mRNA (PMID 19509184)
- [the compound co-treated with Dietary Fats co-treated with Cholesterol, Dietary] results in decreased expression of SREBF2 mRNA (PMID 19509184)

Compound: Fructose (MeSH D005632)
